Caption: Molecular pathways affected by panobinostat and sorafenib. Besides the classical effects of HDACi on transcriptional regulators (e.g. p53, miRNAs, HDAC) and the regulation of p21cip1/waf1 expression, panobinostat is also capable to induce canonical (death-receptor and mitochondria related) and alternative cell death pathways (e.g. ER stress, unfolded protein response and autophagy). Although the effects of deacetylase inhibitors on protein folding and function are not completely understood, the inhibition of non-nuclear HDAC enzymes influences protein stability and enzymatic activity of various cellular proteins, including the destabilization of the hypoxia sensor Hif-1α and the function of different protein kinases. In addition, the expression of these proteins can also be affected via the shown influence on transcriptional control processes. The multi-kinase inhibitor sorafenib is predominantly inhibiting the RAS-RAF-MAPK pathway and thus inhibits processes related to angiogenesis, proliferation and survival. Together, both compounds synergize at the level of protein kinases and their downstream effectors leading to inhibition of tumor growth.
Paper: Combination of the Deacetylase Inhibitor Panobinostat and the Multi-Kinase Inhibitor Sorafenib for the Treatment of Metastatic Hepatocellular Carcinoma - Review of the Underlying Molecular Mechanisms and First Case Report. Susanne Gahr, et al. J Cancer. 2012;3:158-165. PMC3328781, F1
Pathway figure: Molecular pathways affected by panobinostat and sorafenib
